Reaction: O2 + 2-Oxoglutarate + O-Carbamoyl-deacetylcephalosporin C <-> H2O + CO2 + Succinate + 7a-Hydroxy-o-carbamoyl-deacetylcephalosporin C (SABIO-RK)